A KEGG ortholog group

Pathways:
- MAPK signaling pathway (map04010)
- Ras signaling pathway (map04014)
- Rap1 signaling pathway (map04015)
- cGMP-PKG signaling pathway (map04022)
- HIF-1 signaling pathway (map04066)
- FoxO signaling pathway (map04068)
- Phospholipase D signaling pathway (map04072)
- Hormone signaling (map04081)
- mTOR signaling pathway (map04150)
- PI3K-Akt signaling pathway (map04151)
- AMPK signaling pathway (map04152)
- Longevity regulating pathway (map04211)
- Longevity regulating pathway - worm (map04212)
- Longevity regulating pathway - multiple species (map04213)
- Axon regeneration (map04361)
- Adherens junction (map04520)
- Insulin signaling pathway (map04910)
- Ovarian steroidogenesis (map04913)
- Regulation of lipolysis in adipocytes (map04923)
- Type II diabetes mellitus (map04930)
- Insulin resistance (map04931)
- Non-alcoholic fatty liver disease (map04932)
- Aldosterone-regulated sodium reabsorption (map04960)
- Alzheimer disease (map05010)
- Diabetic cardiomyopathy (map05415)

Diseases:
- Leprechaunism (H00719)
- Rabson-Mendenhall syndrome (H00942)
- Insulin-resistant diabetes mellitus with acanthosis nigricans (H01228)
- Familial hyperinsulinemic hypoglycemia (H01267)

Functional classification:
- KEGG Orthology (KO) > Brite Hierarchies > Protein families: metabolism > Protein kinases
- KEGG Orthology (KO) > Brite Hierarchies > Protein families: signaling and cellular processes > CD molecules
- Enzymes > 2. Transferases > 2.7  Transferring phosphorus-containing groups > 2.7.10  Protein-tyrosine kinases > 2.7.10.1  receptor protein-tyrosine kinase
- Protein kinases > Receptor tyrosine kinases (RTK) > INSR family [OT]
- CD molecules > Proteins

The ortholog described above: insulin receptor
KEGG ortholog K04527
Symbol: INSR, CD220
EC: 2.7.10.1

Genes in model organisms:
- Homo sapiens (human): INSR
- Mus musculus (house mouse): Insr
- Caenorhabditis elegans (nematode): daf-2
- Rattus norvegicus (rat): Insr
- Danio rerio (zebrafish): insra, insrb

Cross-references:
- GO: 0005009

References:
- Ebina Y et al. The human insulin receptor cDNA: the structural basis for hormone-activated transmembrane signalling. Cell 40:747-58 (1985) PMID:2859121
- Youngren JF. Regulation of insulin receptor function. Cell Mol Life Sci 64:873-91 (2007) doi:10.1007/s00018-007-6359-9
